Relations between molecules in a Homo sapiens pathway from NetPath.
The pairs below are inferred automatically from reactions and complexes. Any citations are for those, not for the pair itself.

AKT1 changes the state of CHUK [PMID 10485710, 12048203, 15483224, 15538382, 18515365, 18794113 and 6 more].
AKT2 changes the state of CHUK [PMID 10485710, 12048203, 18515365, 18794113, 19609947, 23312004 and 3 more].
BIRC2 changes the state of IKBKG [PMID 1381359, 12867425, 16418393, 17562858, 17947236, 18079694 and 3 more]; TRAF2 [PMID 11907583, 12721308, 12887920].
BTRC changes the state of NFKB1 [PMID 7479848, 7479976, 8550590, 8649784, 9535861, 9990853 and 7 more]; NFKBIA [PMID 7479848, 7479976, 8550590, 8649784, 9990852, 9990853 and 8 more]; NFKBIB [PMID 8657102, 9689078, 10514424, 12217523, 12464174, 12620219].
CASP3 changes the state of IKBKB [PMID 11741536].
CASP7 changes the state of IKBKB [PMID 11741536]; TNFRSF1A [PMID 11755217].
CASP8 changes the state of BID [PMID 9727491, 9727492, 9873064, 11085743, 11114298, 12419244 and 8 more]; MAP3K14 [PMID 10753878, 12628924]; RIPK1 [PMID 7531702, 10521396, 10969767, 11002422, 11101870, 11461927 and 39 more]; TRAF1 [PMID 10692572, 11098060, 11181075, 12709429].
Each of CDC34, UBE2D2 changes the state of NFKBIA [PMID 7479848, 7479976, 8550590, 8649784, 9990853, 10329681 and 3 more].
CHUK changes the state of NFKB1 [PMID 7739562, 7878466, 8601309, 9135156, 9150141, 9252186 and 40 more]; NFKBIA [PMID 7479976, 7739562, 7796813, 7878466, 8550590, 8601309 and 145 more]; RELA [PMID 7739562, 7878466, 8601309, 9135156, 9150141, 9252186 and 199 more].
FBXW11 changes the state of NFKBIA [PMID 7479848, 7479976, 8550590, 8649784, 9990853, 10644755 and 3 more].
HSPB1 changes the state of NFKBIA [PMID 12897149].
IKBKB changes the state of NFKB1 [PMID 7739562, 7878466, 8601309, 9135156, 9150141, 9252186 and 41 more]; NFKBIA [PMID 7479976, 7739562, 7796813, 7878466, 8550590, 8601309 and 151 more]; NFKBIB [PMID 9135156, 9315679, 9346485, 9721103, 9914500, 10593898 and 14 more]; RELA [PMID 7739562, 7878466, 8601309, 9135156, 9150141, 9252186 and 216 more].
MAP2K4 changes the state of MAPK8 [PMID 7600581, 7600582, 7652575, 7839144, 7992057, 8137421 and 302 more]; MAPK9 [PMID 7600581, 7600582, 7992057, 8878481, 9162092, 9305638 and 123 more].
MAP3K14 changes the state of CHUK [PMID 9244310, 9520446, 10195894, 11239468, 11520989, 12409308 and 35 more].
MAP3K3 changes the state of IKBKB [PMID 9346241, 9430227, 9819420, 10747026, 10795740, 10958661 and 9 more].
PRKCZ changes the state of RELA [PMID 10356400, 11684013, 12881425, 15210811, 18025230, 19751727 and 11 more].
RFFL changes the state of RIPK1 [PMID 18450452].
RIPK3 changes the state of RIPK1 [PMID 11101870, 11734559, 15064760, 15814722, 16115877, 16246838 and 15 more].
TNFAIP3 changes the state of RIPK1 [PMID 8692885, 12167698, 12887920, 15258597, 16260783, 16543241 and 23 more].
TRAF2 changes the state of RIPK1 [PMID 8612133, 10421793, 10521396, 10969767, 11101870, 11734559 and 94 more].
TRIM32 changes the state of XIAP [PMID 21628460].
UBE2D3 changes the state of NFKB1 [PMID 10835356]; NFKBIA [PMID 10329681].
AKT1 controls phosphorylation of CFLAR [PMID 19339247]; CHUK [PMID 10485710, 12048203, 15483224, 15538382, 18515365, 18794113 and 5 more].
AKT2 controls phosphorylation of CHUK [PMID 10485710, 12048203, 18515365, 18794113, 19609947, 23312004 and 3 more].
BTRC controls phosphorylation of NFKB1 [PMID 10835356].
CHUK controls phosphorylation of H3-4 [PMID 12789342]; NFKB1 [PMID 7739562, 7878466, 9150141, 9660950, 10469655, 10521409 and 10 more]; NFKBIA [PMID 7479976, 7739562, 7796813, 7878466, 8550590, 8601309 and 138 more]; NFKBIB [PMID 8657102, 9135156, 9252186, 9315679, 9689078, 9721103 and 15 more]; RELA [PMID 7739562, 7878466, 9150141, 9660950, 10521409, 11259436 and 177 more]; TAX1BP1 [PMID 20736484, 21765415, 27251275].
CSNK2A1 controls phosphorylation of RELA [PMID 10938077, 11259436, 12444159, 14963024, 15016307, 15856023 and 15 more].
IKBKB controls phosphorylation of DOK1 [PMID 15574499, 23749302, 27251275]; NFKB1 [PMID 7739562, 7878466, 9150141, 9660950, 10469655, 10521409 and 11 more]; NFKBIA [PMID 7479976, 7739562, 7796813, 7878466, 8550590, 8601309 and 144 more]; NFKBIB [PMID 9135156, 9315679, 9346485, 9721103, 9914500, 10593898 and 14 more]; RELA [PMID 7739562, 7878466, 9150141, 9660950, 10521409, 11259436 and 192 more].
MAP2K4 controls phosphorylation of MAPK8 [PMID 7600581, 7600582, 7652575, 7839144, 7992057, 8137421 and 301 more]; MAPK9 [PMID 7600581, 7600582, 7992057, 8878481, 9162092, 9305638 and 122 more].
MAP3K1 controls phosphorylation of NFKBIA [PMID 9008162].
MAP3K14 controls phosphorylation of CHUK [PMID 9520446, 10195894, 11239468, 12409308, 12556537, 15128824 and 31 more].
MAP3K2 controls phosphorylation of NFKBIA [PMID 10085062].
MAP3K3 controls phosphorylation of IKBKB [PMID 9346241, 9819420, 10747026, 11429546, 11460167, 14636585 and 3 more]; NFKBIA [PMID 10085062].
MAP3K8 controls phosphorylation of MAP2K1 [PMID 7731726, 7935374, 8131746, 8394352, 8621729, 8631303 and 110 more].
MYLK controls phosphorylation of MYL9 [PMID 2526655, 2764880, 2966156, 3036866, 3079756, 3780718 and 86 more].
PRKCA controls phosphorylation of ARHGEF1 [PMID 21473788, 32881857].
Each of PRKCD, PRKCE controls phosphorylation of TRAF2 [PMID 19150425].
PRKCZ controls phosphorylation of RELA [PMID 10356400, 11684013, 12881425, 15210811, 18025230, 19751727 and 11 more]; TRAF2 [PMID 19336568, 28726782].
RFFL controls phosphorylation of RIPK1 [PMID 18450452].
RIPK1 controls phosphorylation of MAP3K1 [PMID 7600581, 7600582, 7992057, 8910292, 9305638, 9487126 and 10 more].
RIPK3 controls phosphorylation of RIPK1 [PMID 11734559, 19524513].
RPS6KA5 controls phosphorylation of RELA [PMID 9660950, 11027313, 11931769, 12230568, 12628924, 12881425 and 58 more].
RPS6KB1 controls phosphorylation of IRS1 [PMID 9312143, 11287630, 12006582, 12409308, 12765939, 14556646 and 79 more].
SRC controls phosphorylation of CHUK [PMID 12707358]; ERBB2 [PMID 1706616, 9637788, 11157014, 11238891, 11940572, 12049736 and 73 more]; IKBKB [PMID 12645577, 12707358, 20450893, 24386391, 26353931]; NFKBIA [PMID 9792645, 12429743, 12711606, 14534291].
TBK1 controls phosphorylation of NFKBIA [PMID 10783893, 10990461].
Found in complexes with one another: BIRC2, CASP10, CFLAR, FADD, RIPK1, TRADD, TRAF1, TRAF2 [PMID 8612133, 8943045, 11717445, 12796506, 14681455, 15861135 and 7 more].
Found in complexes with one another: BTRC, FBXW11, PSMD2, RASA3, TBK1, TNFRSF1A, TNFRSF1B, TRADD, TRAF2 [PMID 8612133, 8943045, 14743216, 16537970, 20005846].
Found in complexes with one another: CHUK, IKBKB, IKBKG, PRKCD, PRKCE, RIPK1, TRADD, TRAF2 [PMID 9346485, 9751059, 9751060, 10893415, 11057907, 11971985 and 10 more].
Found in complexes with one another: CASP8, FADD, RIPK1, TRADD, TRAF2 [PMID 9501089, 11717445, 14681455, 15383280, 15746428, 18635548 and 4 more].
Found in complexes with one another: TAB2, TAB3, TRAF2 [PMID 14743216, 20005846].
Found in complexes with one another: RIPK1, TNFAIP3, TRAF2.
Found in complexes with one another: CAV1, TRAF2.
Found in complexes with one another: HSP90AA1, RIPK1.
Found in complexes with one another: BTRC, CUL1, FBXW11, SKP1 [PMID 9736735, 9990852, 10097128, 10230406, 10471509, 10644755 and 100 more].
Found in complexes with one another: FADD, TNFRSF1A.
Found in complexes with one another: BIRC2, BIRC3.
Found in complexes with one another: TAB1, TAB2, TAB3 [PMID 11460167, 12242293, 12620219, 14743216, 20005846].
Found in complexes with one another: TAB3, TRAF6.
Found in complexes with one another: EP300, RELA.
Found in complexes with one another: NFKB1, RELA [PMID 9556555, 9738011, 11973130, 12620219, 12972430, 14707079 and 3 more].
Found in complexes with one another: NFKBIA, RELA [PMID 9135156, 9738011, 9751059, 11973130, 12620219, 12972430 and 3 more].
Found in complexes with one another: EED, RACK1, SMPD3.
Found in complexes with one another: GRB2, SOS1, SOS2 [PMID 8112292, 9489702, 9716598, 11071869, 11377828, 11777939 and 6 more].
Found in complexes with one another: CDC37, HSP90AA1 [PMID 14681455, 14743216, 15001580, 15882985, 18359116, 19387550].
Found in complexes with one another: HSPA1A, HSPA8 [PMID 11707406].
Found in complexes with one another: HSPA1B, HSPA8.
Found in complexes with one another: NFKB1, NFKB2 [PMID 14743216, 15782119].
Found in complexes with one another: HDAC1, HDAC2 [PMID 9150133, 9150134, 9150135, 9620804, 9651585, 9702189 and 41 more].
Found in complexes with one another: PIK3R1, PIK3R2.
Each of ACTL6A, BCL7A, HDAC6 interacts with RELB [PMID 14743216].
AKAP8 interacts with RELA [PMID 14743216].
AKT1 interacts with EP300 [PMID 11116148, 15224190, 18182168, 20333651, 21775285, 21901101]; RELA [PMID 20333651].
ALPL interacts with TRAF3 [PMID 15208311].
APAF1 interacts with CASP9 [PMID 9390557, 9488720, 9539746, 9878060, 9922454, 10206961 and 16 more].
BAG4 interacts with TNFRSF1A [PMID 9915703, 10634209, 11909948, 12748303].
BAX interacts with BID [PMID 12624108, 15574335, 17289999, 17520191, 20956295, 23374347 and 1 more].
BCL2L1 interacts with ROMO1 [PMID 20203691].
BCL3 interacts with NFKB1 [PMID 8428580, 10362352, 10469655, 14678988, 15469820, 15829968 and 4 more].
BIRC2 interacts with CASP8 [PMID 12887920, 15069192, 22274400, 27810922]; DIABLO [PMID 10929712, 12218061, 12525502, 12571250, 12865429, 14960576 and 13 more]; IKBKG [PMID 12867425, 18635759, 19898473, 20932475, 22990857, 23524849 and 2 more]; TNFRSF1A [PMID 8943045, 12887920, 18022363, 19815541, 20547836, 25681446 and 4 more]; TRAF2 [PMID 8548810, 8643514, 8943045, 9384571, 10753917, 11181075 and 35 more].
BIRC3 interacts with DIABLO [PMID 10929712, 12525502, 12571250, 14960576, 16282325, 18485876 and 5 more].
BRINP1 interacts with IKBKB [PMID 14743216].
BTRC interacts with NFKBIA [PMID 9859996, 9990852, 9990853, 10066435, 10075690, 10497169 and 23 more]; NFKBIB [PMID 10497169, 10514424, 14743216, 25900982]; NFKBIE [PMID 10497169, 14743216]; SKP1 [PMID 9660940, 9990852, 10023660, 10066435, 10074433, 10228155 and 48 more]; TNF [PMID 15485837].
CASP10 interacts with CASP8 [PMID 8962078, 9325248, 11717445, 11832478, 12198154, 12887920 and 6 more].
CASP2 interacts with CRADD [PMID 8985253, 11156409, 15073321, 16652156, 23049853, 25416956 and 5 more].
CASP3 interacts with CFLAR [PMID 9208847, 9326610].
CASP8 interacts with CFLAR [PMID 9208847, 9228018, 9289491, 9325248, 9326610, 11741985 and 19 more]; FADD [PMID 8681376, 9228018, 9343261, 10894160, 11717445, 12107169 and 58 more]; RIPK1 [PMID 11002417, 12884866, 12887920, 17047155, 18485876, 18570872 and 40 more]; RIPK3 [PMID 19524512, 19524513, 22864571, 30420664]; ROMO1 [PMID 20203691]; TNFAIP3 [PMID 19060883, 20448643, 26437781, 28574503]; TNFRSF1A [PMID 12887920, 15659383, 21157428, 21741934]; TRADD [PMID 12887920, 17047155, 18776134, 19524513, 29108854, 30561431]; TRAF1 [PMID 11098060, 12887920]; TRAF2 [PMID 12887920, 16227629, 17047155, 21282461, 22179575, 23142077 and 2 more].
CAV1 interacts with TNFRSF1A [PMID 11112773, 12753742]; TRADD [PMID 11112773].
CCNT1 interacts with CDK9 [PMID 9491887, 9499409, 9872325, 10465067, 10574912, 10958691 and 58 more].
CDC37 interacts with CHUK [PMID 11864612, 14743216, 21903422, 24189400, 25036637, 32707033 and 2 more]; IKBKB [PMID 11864612, 14743216, 21903422, 25036637, 26496610, 33961781 and 2 more]; IKBKE [PMID 14743216, 17353931, 21903422, 25036637]; IKBKG [PMID 11864612, 14743216, 24189400, 24618592, 25036637, 25544563 and 2 more]; MAP3K14 [PMID 14743216, 25036637, 30833792, 31980649, 32707033]; MAP3K1, MAP3K3, TBK1 [PMID 14743216]; MAP3K7 [PMID 14743216, 19026643, 31980649, 32707033, 33961781, 35831314].
CFLAR interacts with FADD [PMID 9208847, 9228018, 9326610, 12220669, 14637155, 17047155 and 7 more]; NFKB1 [PMID 13679070]; TRAF1 [PMID 9208847, 10837247, 25416956, 32296183]; TRAF2 [PMID 9208847, 10837247, 32313199].
CHUK interacts with CREBBP [PMID 11971985, 12789342, 14597638, 17434128]; CRYAB [PMID 21640763]; FKBP5 [PMID 14743216, 25036637, 33961781, 35271311]; HSP90AA1 [PMID 11864612, 14743216, 19875381, 22384180, 33961781]; HSP90AB1 [PMID 14743216, 33961781]; IKBKB [PMID 9346241, 9346484, 9346485, 9721103, 9751060, 9914500 and 40 more]; IKBKG [PMID 9751060, 10733566, 10968790, 10980203, 11057907, 11080499 and 67 more]; MAP3K14 [PMID 9244310, 9346485, 9520446, 10094049, 10887201, 11278268 and 14 more]; MAP3K7 [PMID 9742107, 10094049, 10187861, 12547194, 16893890, 20200282 and 4 more]; NFKB1 [PMID 10469655, 11976329, 14743216, 25609649, 35271311]; NFKB2 [PMID 14743216, 15140882, 16303288, 16651533, 17563756]; NFKBIA [PMID 9244310, 9252186, 9346485, 9520446, 9689078, 9721103 and 51 more]; NFKBIB [PMID 9252186, 9346485, 9689078, 11485410, 14743216, 33961781]; NLRP4 [PMID 12093792]; PTPN11 [PMID 11136824]; SRC [PMID 12707358, 15749833]; TAX1BP1 [PMID 21765415]; TNFRSF1A [PMID 10755617, 18949366, 19150425, 21724995, 30420664]; TRAF1 [PMID 12709429, 19287455].
COMMD1 interacts with NFKBIA [PMID 14685242, 16573520, 20068069, 25520503, 35831314]; RELA [PMID 14685242, 15799966, 16573520, 17183367, 19270718, 19339690 and 3 more].
COPB2 interacts with NFKB1 [PMID 14743216, 21988832, 25609649, 27609421, 35140242, 35831314].
COPS3 interacts with IKBKG [PMID 11418127].
COPS5 interacts with TRAF2 [PMID 16936264].
CRADD interacts with RIPK1 [PMID 8985253, 9044836].
CREBBP interacts with RELA [PMID 9096323, 9548485, 9659924, 9806899, 10235267, 10454579 and 20 more].
CRYAB interacts with IKBKB, IKBKG [PMID 21640763].
CUL1 interacts with NFKBIA [PMID 10066435, 10644755, 10713156, 11027288, 11483504, 11490016 and 5 more]; NFKBIB [PMID 14743216, 35831314]; NFKBIE [PMID 14743216].
CYBA interacts with RFK [PMID 19641494].
DCAF7 interacts with MAP3K1 [PMID 14743216, 20940704, 25342745].
Each of DDX3X, GLG1, GTF2I interacts with NFKB2 [PMID 14743216, 35831314].
DPF2 interacts with RELB [PMID 14743216, 20460684].
EED interacts with RACK1 [PMID 20080539, 37689310]; SMPD3, TNFRSF1A [PMID 20080539].
ELP1 interacts with NFKBIA [PMID 9751059, 14743216, 32912968].
ERBB2 interacts with ERBB3 [PMID 7592681, 8665853, 8702572, 8816440, 9130710, 10572067 and 28 more].
ERBB3 interacts with PIK3R1 [PMID 9130710, 9756944, 10383151, 10572067, 11389077, 11546794 and 12 more]; PIK3R2 [PMID 16273093, 16729043, 19760502, 22973453, 24189400].
FADD interacts with RIPK1 [PMID 11002422, 11854271, 19060883, 19373245, 19524513, 21052097 and 27 more]; RIPK3 [PMID 19524512, 19524513, 21052097, 22864571, 26786097, 27560715 and 1 more]; ROMO1 [PMID 20203691]; STAT1 [PMID 10848577]; TNFAIP3 [PMID 19060883, 20448643, 26437781, 30561431]; TNFRSF1A [PMID 8565075, 9045686, 9129204, 11035039, 12887920, 15659383 and 2 more]; TRADD [PMID 8565075, 11112409, 12107169, 12796506, 12887920, 12911633 and 9 more].
FAF1 interacts with RELA [PMID 14600157, 28414080].
FANCD2 interacts with TNFRSF1A, TNFRSF1B [PMID 14743216].
FBL interacts with MAP3K14 [PMID 14743216].
FBXW11 interacts with NFKBIA [PMID 10066435, 10230406, 10644755, 11490016, 12165731, 14743216 and 8 more]; TNF [PMID 15485837].
FBXW7 interacts with NFKB2 [PMID 14743216, 22388891, 22864569, 25720964, 32350066, 33658012].
FKBP5 interacts with IKBKE, MAP3K1 [PMID 14743216]; MAP3K7 [PMID 14743216, 32707033, 33961781, 35831314].
FLNA interacts with TRAF2 [PMID 10617615, 25241761].
G3BP2 interacts with NFKBIA, RELA [PMID 10969074].
GAB1 interacts with MAP3K3 [PMID 12065326].
GLB1 interacts with TNFRSF1A [PMID 16982613].
GLUL interacts with RIPK3 [PMID 19498109].
Each of GRB2, SOS1, SOS2 interacts with TNFRSF1A [PMID 10359574, 19289468].
HDAC1 interacts with RELA [PMID 11564889, 11931769, 12419806, 15192014, 16291753, 16325585 and 9 more].
HDAC2 interacts with RELA [PMID 10958685, 11395507, 11564889, 12138131, 12419806, 17827154 and 4 more].
HSP90AA1 interacts with IKBKB [PMID 11864612, 14743216, 19786027, 35831314]; IKBKE [PMID 14743216, 22939624]; IKBKG [PMID 11864612, 14743216, 19875381, 26496610, 33961781]; MAP3K14 [PMID 14743216, 17563756, 22939624, 30833792, 31980649, 32707033]; MAP3K1 [PMID 14743216]; MAP3K3 [PMID 14743216, 19560753]; MAP3K7 [PMID 14743216, 19026643, 32707033, 35831314]; RIPK1 [PMID 10744744, 14743216, 16968706, 22939624]; TBK1 [PMID 14743216, 16394098, 20628368, 22939624, 29743370]; TNFRSF1A [PMID 7876093, 10744744].
HSP90AB1 interacts with IKBKB [PMID 14743216, 25241761, 35831314]; IKBKE [PMID 14743216, 22939624]; IKBKG [PMID 14743216, 24618592, 26496610, 33961781]; MAP3K14 [PMID 14743216, 22939624, 31980649, 32707033]; MAP3K1, MAP3K3 [PMID 14743216]; MAP3K7 [PMID 14743216, 32707033, 35831314]; TBK1 [PMID 14743216, 22939624, 36114006].
Each of HSPA1A, HSPA1B, HSPA8 interacts with IRAK1BP1 [PMID 17233114].
HSPB1 interacts with NFKBIA [PMID 12897149, 32912968].
IKBKB interacts with IKBKG [PMID 9751060, 10968790, 10980203, 11057907, 11864612, 11971985 and 91 more]; MAP3K14 [PMID 9346485, 9520446, 10195894, 10733566, 11278268, 14743216 and 6 more]; MAP3K7 [PMID 10195894, 10807933, 12547194, 17363905, 17363973, 18316610 and 15 more]; NFKB2 [PMID 14743216, 35831314]; NFKBIA [PMID 9346485, 9520446, 9689078, 9721103, 9751059, 9891086 and 63 more]; NFKBIB [PMID 9346485, 9689078, 14743216, 33961781]; SRC [PMID 12645577, 12707358, 15456896, 15749833]; TNFRSF1A [PMID 10755617, 11002417, 11821416, 18949366, 19150425, 21119000 and 6 more]; TRAF1 [PMID 12709429, 20856938].
IKBKE interacts with KTN1 [PMID 14743216].
IKBKG interacts with MAP3K14 [PMID 9927690, 14743216, 28514442, 30833792, 31980649, 32707033 and 1 more]; MAP3K7 [PMID 17363973, 18180283, 18635759, 19531477, 19898473, 20038579 and 7 more]; NFKB1 [PMID 14743216, 15043934, 25609649, 27609421, 35140242, 35271311]; NFKB2, TXLNA [PMID 14743216]; NFKBIA [PMID 11064457, 11830587, 14743216, 15218148, 15670770, 15749833 and 18 more]; NFKBIB [PMID 11485410, 14743216, 21862596, 33961781]; RIPK1 [PMID 10755617, 10880512, 11262391, 14653779, 16543241, 16547522 and 22 more]; TBK1 [PMID 14743216, 20098747, 21903422, 23028469, 26611359, 28514442 and 3 more]; TNFAIP3 [PMID 10755617, 11389905, 21988832, 22099304, 23032186, 26802121 and 3 more]; TNFRSF1A [PMID 10755617, 19150425, 27552911, 30420664, 30561431]; TRAF1 [PMID 12709429, 25996949, 27893701]; TRAPPC9 [PMID 17184772]; ZFAND5 [PMID 14754897].
IQGAP2 interacts with NFKBIB, RELA [PMID 14743216, 35831314].
IRAK1BP1 interacts with RELA [PMID 15485901].
ITCH interacts with RIPK1 [PMID 19131965].
JUN interacts with JUNB [PMID 15240010, 15546613, 19553068, 22308434, 25609649, 28514442 and 2 more].
Each of KCNQ1, PSMC2, PSMC3, PSMD1, PSMD3 interacts with TRAF6 [PMID 14743216].
KPNA2 interacts with NFKBIB [PMID 14743216, 35831314]; RELB [PMID 14743216, 27609421].
KPNA3 interacts with NFKB1 [PMID 14743216, 35831314].
KPNA6 interacts with RELB [PMID 14743216, 27609421].
Each of LRPPRC, MTIF2 interacts with NFKBIB [PMID 14743216, 35831314].
MADD interacts with TNFRSF1A [PMID 9115275].
MAP2K5 interacts with MAP3K3 [PMID 10593883, 11073940, 12813044, 14743216, 16861740, 19903815 and 5 more].
MAP3K1 interacts with MAP4K2 [PMID 9712898, 11784851]; RIPK1 [PMID 11369754]; RPL30, RPL4, RPS13 [PMID 14743216]; TRAF2 [PMID 10346818, 16636664, 18635759, 25241761, 25260751, 32041822]; UBE2I [PMID 9563508, 21336309].
MAP3K11 interacts with TRAF2 [PMID 19586614, 19918265].
MAP3K14 interacts with NFKB2 [PMID 11239468, 14743216, 17563756, 30833792, 31980649, 32707033]; RPL30 [PMID 14743216]; RPL4, RPL6, RPL8, RPS11, RPS13 [PMID 14743216, 31980649]; TRAF2 [PMID 9020361, 9275204, 9334169, 11278268, 15084608, 18997794 and 7 more]; TRAF3 [PMID 9275204, 11278268, 14743216, 15084608, 15208311, 18997794 and 10 more]; TRAF5 [PMID 9275204]; TRAF6 [PMID 9275204, 10921914, 11278268, 16286467, 25241761].
MAP3K3 interacts with MARK2, PFDN2 [PMID 14743216]; RIPK1 [PMID 11429546, 14585994]; TRAF7 [PMID 14743216, 15001576, 32707033, 36736316]; YWHAB [PMID 14743216, 18308725, 28514442, 33961781, 36736316, 36931259]; YWHAE [PMID 9452471, 12392720, 14743216, 16407301, 35271311, 36736316 and 1 more]; YWHAG, YWHAH [PMID 14743216, 28514442, 32707033, 33961781, 36736316, 36931259]; YWHAQ [PMID 14743216, 28514442, 33961781, 36736316, 36931259]; YWHAZ [PMID 14743216, 28514442, 33961781, 35271311, 36736316, 36931259].
MAP3K5 interacts with RB1 [PMID 21738216]; RFK [PMID 9564042]; TNFAIP3 [PMID 20448643, 29227477]; TRAF2 [PMID 9774977, 10523862, 10688666, 15310755, 16636664, 17015619 and 7 more].
MAP3K7 interacts with TAB1 [PMID 8638164, 9878061, 10702308, 10838074, 12242293, 12429732 and 37 more]; TAB2 [PMID 8638164, 10882101, 11259596, 12242293, 12609980, 14633987 and 39 more]; TAB3 [PMID 14633987, 14670075, 14743216, 17384642, 18021073, 19232515 and 15 more]; TRAF2 [PMID 12547194, 14633987, 14743216, 17384642, 18635759, 20038579 and 4 more].
MAP3K8 interacts with NFKB1 [PMID 9950430, 12832462, 14743216, 15169888, 16291755, 21988832 and 4 more]; NFKB2 [PMID 14743216, 25852190]; RELA [PMID 9950430, 14743216, 25331947, 25852190, 29084252]; REL [PMID 9950430, 14743216]; TNIP2 [PMID 14743216, 15169888, 25852190, 29084252].
MAP4K2 interacts with TRAF2 [PMID 9712898].
Each of MAPK1, MAPK3 interacts with NCF1 [PMID 19801500].
MAPK14 interacts with TAB1 [PMID 11847341, 12429732, 12829618, 17126905, 21900206, 25241761 and 2 more].
MAPK8 interacts with ZBTB17 [PMID 19815509].
MCC interacts with NFKBIB [PMID 14743216, 26186194, 28514442, 33961781].
Each of MCM5, MCM7 interacts with NFKBIA [PMID 14743216, 32912968].
NCF1 interacts with PRKCD [PMID 11145703, 12056906, 17069809, 19801500].
NFKB1 interacts with NFKB2 [PMID 8413211, 14743216, 15169888, 15660126, 21988832, 25609649 and 4 more]; NFKBIA [PMID 7739549, 7891711, 8631829, 8887676, 9135156, 9426183 and 30 more]; NFKBIB [PMID 11571291, 14685242, 14743216, 26186194, 27609421, 28514442 and 4 more]; NFKBIE [PMID 9315679, 14743216, 27609421, 35140242]; NFKBIZ [PMID 11356851, 21988832]; RELA [PMID 2050119, 8139561, 8255759, 8413211, 8798655, 9250404 and 49 more]; RELB [PMID 12709443, 14743216, 21988832, 25609649, 27609421, 28514442 and 3 more]; REL [PMID 8139561, 8413211, 14743216, 15143182, 25609649, 26186194 and 6 more]; SPAG9 [PMID 14743216, 25609649, 27609421, 35140242, 35831314]; TNIP2 [PMID 14743216, 15169888, 21988832, 25609649, 27609421, 29084252 and 1 more].
NFKB2 interacts with NFKBIA [PMID 14743216, 20211142, 26186194, 26496610, 28514442, 32912968 and 3 more]; NFKBIB [PMID 14743216, 26186194, 28514442, 33961781, 35831314]; NFKBIE [PMID 9135156, 9315679, 14743216]; RELA [PMID 8152812, 8413211, 14743216, 16009713, 16940413, 27609421 and 3 more]; RELB [PMID 12505990, 12709443, 12840022, 14678988, 14743216, 20126461 and 6 more]; REL [PMID 8152812, 8413211, 14743216, 26186194, 27609421, 28514442 and 3 more]; RPL30, RPL6, SEC16A [PMID 14743216, 35831314]; RPS13, USP2 [PMID 14743216]; TNIP2 [PMID 14743216, 27609421].
NFKBIA interacts with NFKBIB [PMID 14743216, 22081069, 26186194, 28514442, 33961781, 35831314]; NKIRAS1, NKIRAS2 [PMID 10657303]; RELA [PMID 7628694, 7739549, 7878004, 8139561, 8657102, 8887627 and 78 more]; REL [PMID 8887627, 10706725, 14743216, 25759022, 26186194, 26496610 and 3 more]; SKP1 [PMID 9990852, 10066435, 10230406, 10514433, 10644755, 11490016 and 5 more]; SRC [PMID 8797825, 9792645, 26186194, 28514442, 33961781]; SUMO1 [PMID 9734360]; YWHAQ [PMID 16931600].
NFKBIB interacts with NUPR1 [PMID 16981138]; PDCD2, POLR1C, POLR1D, POLR2L, PRC1 [PMID 14743216]; POLR1A, POLR1B, POLR2H, SKP1 [PMID 14743216, 35831314]; POLR1E [PMID 14743216, 26186194, 28514442, 33961781, 35831314]; RASAL2 [PMID 14743216, 33961781]; RELA [PMID 8816457, 8887627, 10498867, 11571291, 12672800, 14685242 and 9 more]; REL [PMID 8887627, 10706725, 14743216, 26186194, 27609421, 28514442 and 2 more].
NFKBIE interacts with PPP6C, SKP1 [PMID 14743216]; RELA [PMID 9315679, 9632795, 14743216, 21988832, 27609421, 29084252 and 1 more]; REL [PMID 8415639, 9135156, 9315679, 10706725, 14743216, 26186194 and 3 more].
NR2C2 interacts with TAB3 [PMID 14633987]; TRAF6 [PMID 14633987, 20064081].
NSMAF interacts with RACK1 [PMID 12391233]; TNFRSF1A [PMID 8808629, 10187805, 12391233, 17599063].
OTUD7B interacts with TNFRSF1A [PMID 18178551, 28817177].
PAPOLA interacts with REL [PMID 14743216, 35831314].
PEG3 interacts with TRAF2 [PMID 9500555].
PIAS3 interacts with RELA [PMID 15140884, 22649547].
PIK3R1 interacts with RXRA [PMID 20541701].
PKN1 interacts with TRAF2 [PMID 14741690, 32296183].
PML interacts with RELA [PMID 12540841, 25733689].
PPP1R13L interacts with RELA [PMID 10336463, 12134007].
PRKCD interacts with TNFRSF1A [PMID 11078718, 19150425].
PRKCE interacts with TNFRSF1A [PMID 19150425].
Each of PSMB5, PSMC1, PSMD12, PSMD13, PSMD6, PSMD7 interacts with TRAF6 [PMID 14743216, 17353931].
PSMD2 interacts with TNFRSF1A [PMID 7601280, 9126987]; TNF [PMID 15485837].
PTK2 interacts with RIPK1 [PMID 12748169, 15121855, 17197095]; TNFRSF1A [PMID 12748169]; TRAF2 [PMID 12748169, 17197095, 30373932].
PYGL interacts with RIPK3 [PMID 19498109, 21903422].
RACK1 interacts with TNFRSF1A [PMID 12391233, 20080539].
RASA3 interacts with TNF [PMID 15485837].
REL interacts with RELA [PMID 8139561, 8152812, 8413211, 10498867, 11967310, 14743216 and 8 more]; TNIP2 [PMID 14743216, 26186194, 27609421, 28514442, 33961781].
RELA interacts with RELB [PMID 14743216, 21884980, 22808155, 25241761, 27609421, 28514442 and 3 more]; RNF25 [PMID 12748188]; RPS6KA5 [PMID 12628924, 25241761]; TNIP2 [PMID 14743216, 27609421, 29084252]; TRIB3 [PMID 12736262]; UNC5CL [PMID 14769797]; YWHAQ [PMID 16931600].
RELB interacts with SMARCA4, SMARCB1, SMARCE1 [PMID 14743216]; SMARCC1 [PMID 14743216, 33961781]; SMARCC2 [PMID 14743216, 28514442]; USP11 [PMID 14743216, 27609421].
RFK interacts with TNFRSF1A [PMID 19641494].
RIPK1 interacts with RIPK3 [PMID 10339433, 19524512, 19524513, 21903422, 22265413, 22265414 and 17 more]; RNF11 [PMID 19131965]; ROMO1 [PMID 20203691]; TAB2 [PMID 15327770, 16603398, 18299187, 29955050]; TNFAIP3 [PMID 15258597, 18246070, 19060883, 19131965, 22585859, 29274253 and 2 more]; TNFRSF1A [PMID 7538908, 8612133, 8985253, 10744744, 10755617, 11002422 and 47 more]; TRADD [PMID 8612133, 12887920, 16603398, 21724995, 23429285, 23955153 and 3 more]; ZFAND5 [PMID 14754897].
RNF11 interacts with TAX1BP1 [PMID 15231748, 19131965]; TNFAIP3 [PMID 15231748, 19131965, 22507528, 23018911].
ROMO1 interacts with TRADD, TRAF2 [PMID 20203691].
RPS6KB1 interacts with TRAF4 [PMID 12801526, 25738361].
SMPD3 interacts with TNFRSF1A [PMID 20080539].
STAT1 interacts with TNFRSF1B, TRADD [PMID 10848577].
SYK interacts with TNFRSF1A [PMID 15240695, 16291755, 26212014]; TNFRSF1B [PMID 15240695]; TRAIP [PMID 19151749].
TAB1 interacts with TAB2 [PMID 10882101, 12242293, 14670075, 14743216, 16845370, 17626013 and 11 more]; TRAF2 [PMID 14743216, 35831314].
TAB2 interacts with TAB3 [PMID 14633987, 14743216, 15327770, 21903422, 34012913]; TRAF2 [PMID 10882101, 14633987, 17384642, 19150425, 22904686]; TRAF6 [PMID 10882101, 11259596, 11518704, 12242293, 12496252, 12609980 and 14 more].
TAB3 interacts with TRAF2 [PMID 14633987, 19150425].
TANK interacts with TBK1 [PMID 10581243, 14743216, 17568778, 17823124, 18307994, 21903422 and 16 more]; TRAF2 [PMID 8710854, 10581243, 10759890, 12005438, 14743216, 20562859 and 7 more]; TRAF3 [PMID 8710854, 12005438, 14517219, 14743216, 17823124, 19380580 and 6 more].
TBK1 interacts with TBKBP1 [PMID 14743216, 17568778, 21903422, 21931555, 23286385, 27035970 and 4 more]; TNF [PMID 15485837, 27307491, 27545878, 30420664, 33469115, 35941131]; TRAF2 [PMID 10581243, 10990461, 14743216, 20449947, 20562859, 21782231 and 12 more].
TIFA interacts with TRAF2 [PMID 11798190, 16189514, 21516116, 25416956, 29581234, 32296183 and 2 more].
TNF interacts with TNFRSF1A [PMID 1310388, 2158863, 2170559, 2170974, 2848815, 3034874 and 44 more]; TNFRSF1B [PMID 1310388, 1328224, 1655744, 2158863, 2172983, 7664431 and 14 more]; TRADD [PMID 12753742, 12887920, 15485837, 16603398, 20005846, 21822306 and 10 more]; TRAF2 [PMID 12887920, 15485837, 16603398, 20005846, 21822306, 23955153 and 7 more].
TNFAIP3 interacts with TNFRSF1A [PMID 20448643, 24098568, 26802121, 30420664, 30561431, 31406107 and 1 more]; TNIP2 [PMID 11389905, 11390377, 15169888, 18029035, 21266526, 30561431]; TRAF1 [PMID 8692885, 9928991, 25996949]; ZFAND5 [PMID 14754897].
TNFRSF11A interacts with TRAF6 [PMID 9685412, 9774460, 9852070, 10025951, 10075662, 10635328 and 9 more].
TNFRSF1A interacts with TRADD [PMID 7758105, 8565075, 8612133, 8621670, 8791485, 8943045 and 37 more]; TRAF2 [PMID 8565075, 8612133, 8943045, 11112773, 11821416, 12887920 and 23 more]; TRAP1 [PMID 7876093]; UBE2I [PMID 9563508].
TNFRSF1B interacts with TRAF2 [PMID 7544915, 7639698, 8069916, 8548810, 8702708, 8710854 and 8 more].
TNFRSF8 interacts with TRAF2 [PMID 8662842, 8999898, 9104814, 9168896, 10518213, 10860854 and 3 more].
TRADD interacts with TRAF1 [PMID 8565075, 19287455]; TRAF2 [PMID 8565075, 8702708, 9020361, 10892748, 10911999, 11112773 and 14 more].
TRAF2 interacts with TRPC4AP [PMID 14585990, 16876162].
TRAF6 interacts with ZFAND5 [PMID 14754897].
TRIM32 interacts with XIAP [PMID 21628460].
TXN interacts with TXNIP [PMID 10419473, 10814541, 15234975, 16269462, 16766796, 17603038 and 14 more].

Genes (251): ACTL6A, AKAP8, AKT1, AKT2, ALPL, APAF1, ARHGEF1, BAG4, BAX, BCL2L1, BCL3, BCL7A, BID, BIRC2, BIRC3, BRINP1, BTRC, CASP10, CASP2, CASP3, CASP7, CASP8, CASP9, CAV1, CCNT1, CDC34, CDC37, CDK9, CFLAR, CHUK, COMMD1, COPB2, COPS3, COPS5, CRADD, CREBBP, CRYAB, CSNK2A1, CUL1, CYBA, DCAF7, DDX3X, DIABLO, DOK1, DPF2, EED, ELP1, EP300, ERBB2, ERBB3, FADD, FAF1, FANCD2, FBL, FBXW11, FBXW7, FKBP5, FLNA, G3BP2, GAB1, GLB1, GLG1, GLUL, GRB2, GTF2I, H3-4, HDAC1, HDAC2, HDAC6, HSP90AA1, HSP90AB1, HSPA1A, HSPA1B, HSPA8, HSPB1, IKBKB, IKBKE, IKBKG, IQGAP2, IRAK1BP1, IRS1, ITCH, JUN, JUNB, KCNQ1, KPNA2, KPNA3, KPNA6, KTN1, LRPPRC, MADD, MAP2K1, MAP2K4, MAP2K5, MAP3K1, MAP3K11, MAP3K14, MAP3K2, MAP3K3, MAP3K5, MAP3K7, MAP3K8, MAP4K2, MAPK1, MAPK14, MAPK3, MAPK8, MAPK9, MARK2, MCC, MCM5, MCM7, MTIF2, MYL9, MYLK, NCF1, NFKB1, NFKB2, NFKBIA, NFKBIB, NFKBIE, NFKBIZ, NKIRAS1, NKIRAS2, NLRP4, NR2C2, NSMAF, NUPR1, OTUD7B, PAPOLA, PDCD2, PEG3, PFDN2, PIAS3, PIK3R1, PIK3R2, PKN1, PML, POLR1A, POLR1B, POLR1C, POLR1D, POLR1E, POLR2H, POLR2L, PPP1R13L, PPP6C, PRC1, PRKCA, PRKCD, PRKCE, PRKCZ, PSMB5, PSMC1, PSMC2, PSMC3, PSMD1, PSMD12, PSMD13, PSMD2, PSMD3, PSMD6, PSMD7, PTK2, PTPN11, PYGL, RACK1, RASA3, RASAL2, RB1, REL, RELA, RELB, RFFL, RFK, RIPK1, RIPK3, RNF11, RNF25, ROMO1, RPL30, RPL4, RPL6, RPL8, RPS11, RPS13, RPS6KA5, RPS6KB1, RXRA, SEC16A, SKP1, SMARCA4, SMARCB1, SMARCC1, SMARCC2, SMARCE1, SMPD3, SOS1, SOS2, SPAG9, SRC, STAT1, SUMO1, SYK, TAB1, TAB2, TAB3, TANK, TAX1BP1, TBK1, TBKBP1, TIFA, TNF, TNFAIP3, TNFRSF11A, TNFRSF1A, TNFRSF1B, TNFRSF8, TNIP2, TRADD, TRAF1, TRAF2, TRAF3, TRAF4, TRAF5, TRAF6, TRAF7, TRAIP, TRAP1, TRAPPC9, TRIB3, TRIM32, TRPC4AP, TXLNA, TXN, TXNIP, UBE2D2, UBE2D3, UBE2I, UNC5CL, USP11, USP2, XIAP, YWHAB, YWHAE, YWHAG, YWHAH, YWHAQ, YWHAZ, ZBTB17, ZFAND5

Pathway: TNFalpha